7-beta-hydroxysteroid dehydrogenase (7beta-hydroxysteroid dehydrogenase, G9FRD6), Clostridium sardiniense

Lipid metabolism enzyme curated in SwissLipids (SLP:000001739). Curated reactions: 6.

1. 1 NADP+ + 1 ursocholate => 1 H+ + 1 3alpha,12alpha-dihydroxy-7-oxo-5beta-cholanate + 1 NADPH (RHEA:53857)
2. ursodeoxycholate + NADP(+) => 7-oxolithocholate + NADPH + H(+) (RHEA:47542)
3. 7-oxolithocholate + H+ + NADPH => NADP+ + ursodeoxycholate (RHEA:47541)
4. 3alpha,12alpha-dihydroxy-7-oxo-5beta-cholanate + NADPH + H(+) => ursocholate + NADP(+) (RHEA:53858)
5. dehydrocholate + NADPH + H(+) => 7beta-hydroxy-3,12-dioxo-5beta-cholan-24-oate + NADP(+) (RHEA:53862)
6. 7,12-dioxo-lithocholate + NADPH + H(+) => 3alpha,7beta-dihydroxy-12-oxo-5beta-cholan-24-oate + NADP(+) (RHEA:53866)